Organism: Mus musculus
Source: miRTarBase
Content: experimentally tested microRNA to target interactions; genes are those of the organism named

Weak evidence from HITS-CLIP聽, PMID 24038734 (4):
Map1b, Tgfbr3, Pigs, Map4

microRNA: hsa-miR-642b-3p
